A KEGG ortholog group

[Functional classification]
KEGG Orthology (KO) > Not Included in Pathway or Brite > Unclassified: signaling and cellular processes > Signaling proteins

The ortholog described above: prolactin-inducible protein
KEGG ortholog K25717
Symbol: PIP

[Genes in model organisms]
Homo sapiens (human): PIP
Mus musculus (house mouse): Pip, Sva, Sval3, Sval1, Sval2
Rattus norvegicus (rat): Pip, Sval1, Sval2

[References]
Murphy LC et al. Isolation and sequencing of a cDNA clone for a prolactin-inducible protein (PIP). Regulation of PIP gene expression in the human breast cancer cell line, T-47D. J Biol Chem 262:15236-41 (1987) PMID:3667631
